Organism: Homo sapiens
Source: DisGeNet, disease

Members (2):
ALDH5A1, CPT2

Category: Brain Diseases, Metabolic, Acquired